Pathway figure: Summary of enzyme-catalyzed thyronamine deiodinase reactions
Paper: 3-Iodothyronamine (T1AM): A New Player on the Thyroid Endocrine Team?. Thomas S. Scanlan. Endocrinology. 2009 Mar;150(3):1108-1111. PMC2654747, Figure 2
Candidate Homo sapiens genes, from OCR of the figure and alias matching: DIO3, TAM, DIO1, DIO2

Caption: Summary of enzyme-catalyzed thyronamine deiodinase reactions. Unlike T4, T4AM is not a substrate for Dio1 and -2 and cannot be deiodinated to T3AM. However, T4AM is readily deiodinated to rT3AM by Dio3, and rT3AM can be further deiodinated to ultimately provide T1AM. This suggests a unique biosynthetic deiodination pathway for T1AM starting from the decarboxylation products of either T4 or rT3.
